MNXR154944: Transport of Deoxycholate, Antiport with Bicarbonate

Reaction: hydrogencarbonate [side 1] + deoxycholate [side 2] = hydrogencarbonate [side 2] + deoxycholate [side 1]
Mass and charge balanced. Transport between compartments.

The same reaction in each source database:
- BiGG C04483t2 (Transport of Deoxycholate, Antiport with Bicarbonate): Bicarbonate [cytosol] + Deoxycholate [extracellular] = Bicarbonate [extracellular] + Deoxycholate [cytosol]
- VMH C04483t2: Bicarbonate [extracellular] + deoxycholic acid [cytosol] => Bicarbonate [cytosol] + deoxycholic acid [extracellular]
